EC 3.1.4.35: 3',5'-cyclic-GMP phosphodiesterase

Class: Hydrolases (EC 3.-.-.-) > Acting on ester bonds (EC 3.1.-.-) > Phosphoric diester hydrolases (EC 3.1.4.-)
Reaction catalysed:
- 3',5'-cyclic GMP + H2O = GMP + H(+)
Rhea reactions: 3',5'-cyclic GMP + H2O = GMP + H(+) (RHEA:16957)
Cofactors recorded on its proteins: Zn(2+) (27), Mg(2+) (27), a divalent metal cation (21), Mn(2+) (2)
Pathways recorded on its proteins:
- Purine metabolism; 3',5'-cyclic GMP degradation; GMP from 3',5'-cyclic GMP (14)
- Purine metabolism; 3',5'-cyclic AMP degradation; AMP from 3',5'-cyclic AMP (1)

Swiss-Prot proteins (50 in 23 organisms):
- Bos taurus (Bovine): PDE5A (Q28156), PDE6A (P11541), PDE6B (P23439), PDE6C (P16586)
- Canis lupus familiaris (Dog) (Canis familiaris): PDE5A (O77746), PDE6A (Q28263), PDE6B (P33726)
- Dictyostelium discoideum (Social amoeba): pdsA (P12019), pde3 (B0G0Y8), pdeD (Q8MLZ3), pdeE (Q8MM62), pde7 (Q54HY0)
- Drosophila ananassae (Fruit fly): Pde6 (B3LVW5)
- Drosophila erecta (Fruit fly): Pde6 (B3P3K2)
- Drosophila grimshawi (Hawaiian fruit fly) (Idiomyia grimshawi): Pde6 (B4JXX2)
- Drosophila melanogaster (Fruit fly): Pde11 (Q9VJ79), Pde6 (Q9VFI9), Pde9 (Q9I7S6)
- Drosophila mojavensis (Fruit fly): Pde6 (B4K9L4)
- Drosophila persimilis (Fruit fly): Pde6 (B4G4E5)
- Drosophila pseudoobscura pseudoobscura (Fruit fly): Pde6 (Q298P4)
- Drosophila sechellia (Fruit fly): Pde6 (B4HEM4)
- Drosophila simulans (Fruit fly): Pde6 (B4QZU1)
- Drosophila virilis (Fruit fly): Pde6 (B4LVU6)
- Drosophila willistoni (Fruit fly): Pde6 (B4NAL6)
- Drosophila yakuba (Fruit fly): Pde6 (B4PSS5)
- Gallus gallus (Chicken): PDE6C (P52731)
- Homo sapiens (Human): PDE11A (Q9HCR9), PDE5A (O76074), PDE6A (P16499), PDE6B (P35913), PDE6C (P51160), PDE9A (O76083)
- Mus musculus (Mouse): Pde11a (P0C1Q2), Pde5a (Q8CG03), Pde6a (P27664), Pde6b (P23440), Pde6c (Q91ZQ1), Pde9a (O70628)
- Pan troglodytes (Chimpanzee): PDE9A (H2QL32)
- Plasmodium falciparum (isolate 3D7): PDEalpha (Q8I5V4), PDEbeta (Q8I6Z7), PDEdelta (Q8IKD3)
- Plasmodium yoelii: PDEgamma (A0A077YBL0)
- Rattus norvegicus (Rat): Pde11a (Q8VID6), Pde5a (O54735), Pde6a (D3Z8C9), Pde6b (D3ZDI8), Pde9a (Q8QZV1)
- Takifugu rubripes (Japanese pufferfish) (Fugu rubripes): pde11a (Q1KKS3)
